perfluorooctane sulfonic acid
Cyprinus carpio, Comparative Toxicogenomics Database, MeSH C076994

Perfluorooctane sulfonic acid results in decreased expression of mRNA:
- APOEB, CGB1, COX7B, CTRB1, GCK, NDUFB1, PPP1R3C, SELENOP (PMID 18501439)

Perfluorooctane sulfonic acid results in increased expression of mRNA alternative form:
- CYP2J2, ITLN2, PSMC2 (PMID 18501439)

Perfluorooctane sulfonic acid results in decreased expression of mRNA alternative form:
- F8, TF (PMID 18501439)

Perfluorooctane sulfonic acid results in increased expression of mRNA:
- CYP2J2 (PMID 19162173)
